Pathway: UMP biosynthesis via de novo pathway
Organism: Rhodopseudomonas palustris (strain BisA53)

Class: Pyrimidine metabolism

Sub-pathway: (S)-dihydroorotate from bicarbonate
Step 2 of 3: Aspartate carbamoyltransferase catalytic subunit, gene pyrB (RPE_3373), UniProt Q07L79, EC 2.1.3.2
  carbamoyl phosphate + L-aspartate = N-carbamoyl-L-aspartate + phosphate + H(+) [RHEA:20013]
  Evidence for the pathway: by sequence model

Sub-pathway: orotate from (S)-dihydroorotate (quinone route)
Step 1 of 1: Dihydroorotate dehydrogenase (quinone), gene pyrD (RPE_0721), UniProt Q07TQ6, EC 1.3.5.2
  (S)-dihydroorotate + a quinone = orotate + a quinol [RHEA:30187]
  Cofactors: FMN
  Location: Cell membrane; Peripheral membrane protein
  Evidence for the pathway: by sequence model

Sub-pathway: UMP from orotate
Step 2 of 2: Orotidine 5'-phosphate decarboxylase, gene pyrF (RPE_0345), UniProt Q07UT0, EC 4.1.1.23
  orotidine 5'-phosphate + H(+) = UMP + CO2 [RHEA:11596]
  Function: Catalyzes the decarboxylation of orotidine 5'-monophosphate (OMP) to uridine 5'-monophosphate (UMP).
  Evidence for the pathway: by sequence model
